RHEA:43892: cysteine desulfurase

Enzyme classification: EC 2.8.1.7, cysteine desulfurase
Equation: (sulfur carrier)-H + L-cysteine = (sulfur carrier)-SH + L-alanine
Left side:
- (sulfur carrier)-H: GENERIC:14739; reactive part H group (CHEBI:64428)
- L-cysteine [L-cysteine zwitterion]: CHEBI:35235; formula C3H7NO2S, charge 0; SMILES [NH3+][C@@H](CS)C(=O)[O-]
Right side:
- (sulfur carrier)-SH: GENERIC:14737; reactive part thiol group (CHEBI:29917)
- L-alanine [L-alanine zwitterion]: CHEBI:57972; formula C3H7NO2, charge 0; SMILES C[C@H]([NH3+])C(=O)[O-]
Reaction SMILES (left to right): *[H].[NH3+][C@@H](CS)C(=O)[O-]>>*S[H].C[C@H]([NH3+])C(=O)[O-]
Status: approved, chemically balanced.
Gene Ontology function: GO:0031071 cysteine desulfurase activity
Cross-references: EcoCyc RXN-12588; MetaCyc RXN-12588; KEGG R11528
Comment: Multi-step reaction: RHEA:43888 + RHEA:17457

Enzymes curated in Swiss-Prot (304 proteins, 244 organisms):
- Arabidopsis thaliana (Mouse-ear cress): NIFS1, Cysteine desulfurase, mitochondrial (O49543; experimental; PMID:17417719); NFS2, Cysteine desulfurase 1, chloroplastic (Q93WX6; experimental; PMID:12033984, PMID:12427997, PMID:15480755, PMID:16455656)
- Azotobacter vinelandii: iscS, Cysteine desulfurase IscS (O31269; experimental; PMID:9582371); nifS, Cysteine desulfurase NifS (P05341; experimental; PMID:8464885)
- Bacillus subtilis (strain 168): sufS, Cysteine desulfurase SufS (O32164; experimental; PMID:20822158, PMID:27382962); iscS1, Putative cysteine desulfurase IscS 1 (O34599; by similarity); iscS2, Putative cysteine desulfurase IscS 2 (O34874; by similarity); nifS, Putative cysteine desulfurase NifS (P38033; by similarity)
- Drosophila melanogaster (Fruit fly): Nfs1, Cysteine desulfurase, mitochondrial (Q9VKD3; experimental; PMID:29491838)
- Escherichia coli (strain K12): iscS, Cysteine desulfurase IscS (P0A6B7; experimental; PMID:8663056); sufS, Cysteine desulfurase (P77444; curator inference; PMID:10329673); csdA, Cysteine desulfurase CsdA (Q46925; experimental; PMID:15901727, PMID:9278392)
- Haloferax volcanii (strain ATCC 29605 / DSM 3757 / JCM 8879 / NBRC 14742 / NCIMB 2012 / VKM B-1768 / DS2) (Halobacterium volcanii): sufS, Cysteine desulfurase (D4GYV5; experimental; PMID:20226884)
- Homo sapiens (Human): NFS1, Cysteine desulfurase (Q9Y697; experimental; PMID:18650437, PMID:29097656, PMID:31101807)
- Mus musculus (Mouse): Nfs1, Cysteine desulfurase (Q9Z1J3; physiological direction left-to-right; experimental; PMID:25597503)
- Mycobacterium tuberculosis (strain ATCC 25618 / H37Rv): csd, Probable cysteine desulfurase (P9WQ69); iscS, IscS-like cysteine desulfurase (P9WQ71; experimental; PMID:24548275)
- Plasmodium falciparum (isolate 3D7): IscS, Cysteine desulfurase IscS (Q8IBI5; physiological direction left-to-right; experimental; PMID:34032321); SufS, Cysteine desulfurase SufS (Q8IBT4; physiological direction left-to-right; experimental; PMID:24709262)
- Plasmodium vivax: SufS, Cysteine desulfurase SufS (A0A2K8FTN3; physiological direction left-to-right; experimental; PMID:30721667)
- Saccharomyces cerevisiae (strain ATCC 204508 / S288c) (Baker's yeast): NFS1, Cysteine desulfurase (P25374; experimental; PMID:15220327)
- Synechococcus elongatus (strain ATCC 33912 / PCC 7942 / FACHB-805) (Anacystis nidulans R2): cyd, Cysteine desulfurase (Q8KUU5; experimental; PMID:33821786)
- Acinetobacter baumannii (strain AB0057): iscS, Cysteine desulfurase IscS (B7I5Q3; by sequence model)
- Acinetobacter baumannii (strain AB307-0294): iscS, Cysteine desulfurase IscS (B7H3H0; by sequence model)
- Acinetobacter baumannii (strain ACICU): iscS, Cysteine desulfurase IscS (B2HZI5; by sequence model)
- Acinetobacter baumannii (strain AYE): iscS, Cysteine desulfurase IscS (B0VD51; by sequence model)
- Acinetobacter baumannii (strain SDF): iscS, Cysteine desulfurase IscS (B0VNW2; by sequence model)
- Actinobacillus succinogenes (strain ATCC 55618 / DSM 22257 / CCUG 43843 / 130Z): iscS, Cysteine desulfurase IscS (A6VMN7; by sequence model)
- Aeromonas hydrophila subsp. hydrophila (strain ATCC 7966 / DSM 30187 / BCRC 13018 / CCUG 14551 / JCM 1027 / KCTC 2358 / NCIMB 9240 / NCTC 8049): iscS, Cysteine desulfurase IscS (A0KJ32; by sequence model)
- Aeromonas salmonicida (strain A449): iscS, Cysteine desulfurase IscS (A4SP14; by sequence model)
- Aeropyrum pernix (strain ATCC 700893 / DSM 11879 / JCM 9820 / NBRC 100138 / K1): csd, Probable cysteine desulfurase (Q9YAB6)
- Anaeromyxobacter dehalogenans (strain 2CP-C): iscS, Cysteine desulfurase IscS (Q2INI7; by sequence model)
- Anaeromyxobacter dehalogenans (strain ATCC BAA-258 / DSM 21875 / 2CP-1): iscS, Cysteine desulfurase IscS (B8JC53; by sequence model)
- Anaeromyxobacter sp. (strain Fw109-5): iscS, Cysteine desulfurase IscS (A7H804; by sequence model)
- Anaeromyxobacter sp. (strain K): iscS, Cysteine desulfurase IscS (B4UCP2; by sequence model)
- Archaeoglobus fulgidus (strain ATCC 49558 / DSM 4304 / JCM 9628 / NBRC 100126 / VC-16): iscS2, Cysteine desulfurase IscS 2 (O29689; by sequence model); iscS1, Cysteine desulfurase IscS 1 (O30052; by sequence model)
- Azospirillum brasilense: nifS, Cysteine desulfurase (P70727; by similarity)
- Azotobacter chroococcum mcd 1: nifS, Cysteine desulfurase (P23120; by similarity)
- Azotobacter vinelandii (strain DJ / ATCC BAA-1303): iscS, Cysteine desulfurase IscS (C1DE68; by sequence model)
- Borreliella burgdorferi (strain ATCC 35210 / DSM 4680 / CIP 102532 / B31) (Borrelia burgdorferi): csd, Probable cysteine desulfurase (O51111)
- Bradyrhizobium diazoefficiens (strain JCM 10833 / BCRC 13528 / IAM 13628 / NBRC 14792 / USDA 110): nifS, Cysteine desulfurase (P37030; by similarity)
- Buchnera aphidicola subsp. Acyrthosiphon pisum (strain 5A): iscS, Cysteine desulfurase IscS (B8D8F9; by sequence model)
- Buchnera aphidicola subsp. Acyrthosiphon pisum (strain APS) (Acyrthosiphon pisum symbiotic bacterium): iscS, Cysteine desulfurase IscS (P57657; by sequence model)
- Buchnera aphidicola subsp. Acyrthosiphon pisum (strain Tuc7): iscS, Cysteine desulfurase IscS (B8D8B6; by sequence model)
- Buchnera aphidicola subsp. Baizongia pistaciae (strain Bp): iscS, Cysteine desulfurase IscS (Q89A19; by sequence model)
- Buchnera aphidicola subsp. Schizaphis graminum (strain Sg): iscS, Cysteine desulfurase IscS (O51886; by sequence model)
- Candida albicans (strain SC5314 / ATCC MYA-2876) (Yeast): NFS1, Cysteine desulfurase (P87185; by similarity)
- Candida maltosa (Yeast): SPL1, Cysteine desulfurase (P87187; by similarity)
- Cereibacter sphaeroides (Rhodobacter sphaeroides): nifS, Cysteine desulfurase (Q01179; by similarity)
- Chlamydia muridarum (strain MoPn / Nigg): csd, Probable cysteine desulfurase (Q9PLP0)
- Chlamydia pneumoniae (Chlamydophila pneumoniae): csd, Probable cysteine desulfurase (Q9Z7L5)
- Chlamydia trachomatis serovar D (strain ATCC VR-885 / DSM 19411 / UW-3/Cx): csd, Probable cysteine desulfurase (O84693)
- Citrobacter koseri (strain ATCC BAA-895 / CDC 4225-83 / SGSC4696): sufS, Cysteine desulfurase (A8AH80; by sequence model)
- Clostridium botulinum (strain ATCC 19397 / Type A): iscS, Cysteine desulfurase IscS (A7FWJ9; by sequence model)
- Clostridium botulinum (strain Hall / ATCC 3502 / NCTC 13319 / Type A): iscS, Cysteine desulfurase IscS (A5I4Z9; by sequence model)
- Clostridium botulinum (strain Kyoto / Type A2): iscS, Cysteine desulfurase IscS (C1FTC4; by sequence model)
- Colwellia psychrerythraea (strain 34H / ATCC BAA-681) (Vibrio psychroerythus): iscS, Cysteine desulfurase IscS (Q486Z0; by sequence model)
- Cronobacter sakazakii (strain ATCC BAA-894) (Enterobacter sakazakii): sufS, Cysteine desulfurase (A7MF59; by sequence model); iscS, Cysteine desulfurase IscS (A7MGX8; by sequence model)
- Dechloromonas aromatica (strain RCB): iscS, Cysteine desulfurase IscS (Q47EN5; by sequence model)
- Dickeya dadantii (strain 3937) (Erwinia chrysanthemi (strain 3937)): sufS, Cysteine desulfurase (Q9EXP2)
- Dictyoglomus turgidum (strain DSM 6724 / Z-1310): iscS, Cysteine desulfurase IscS (B8DZS1; by sequence model)
- Dictyostelium discoideum (Social amoeba): nfs1, Probable cysteine desulfurase, mitochondrial (Q54X04)
- Ectopseudomonas mendocina (strain ymp) (Pseudomonas mendocina): iscS, Cysteine desulfurase IscS (A4XY43; by sequence model)
- Edwardsiella ictaluri (strain 93-146): iscS, Cysteine desulfurase IscS (C5BEU5; by sequence model)
- Ehrlichia chaffeensis (strain ATCC CRL-10679 / Arkansas): iscS, Cysteine desulfurase IscS (Q2GGJ4; by sequence model)
- Encephalitozoon cuniculi (strain GB-M1) (Microsporidian parasite): NFS1, Cysteine desulfurase (Q8SQS2; by similarity)
- Enterobacter agglomerans (Erwinia herbicola) (Pantoea agglomerans): nifS, Cysteine desulfurase (Q52069; by similarity)
- Enterobacter sp. (strain 638): sufS, Cysteine desulfurase (A4W9R3; by sequence model); iscS, Cysteine desulfurase IscS (A4WDB1; by sequence model)
- Eremothecium gossypii (strain ATCC 10895 / CBS 109.51 / FGSC 9923 / NRRL Y-1056) (Yeast) (Ashbya gossypii): NFS1, Cysteine desulfurase (O60028; by similarity)
- Erwinia tasmaniensis (strain DSM 17950 / CFBP 7177 / CIP 109463 / NCPPB 4357 / Et1/99): iscS, Cysteine desulfurase IscS (B2VI32; by sequence model)
- Escherichia coli (strain 55989 / EAEC): sufS, Cysteine desulfurase (B7L5N2; by sequence model); iscS, Cysteine desulfurase IscS (B7LDC2; by sequence model)
- Escherichia coli (strain ATCC 8739 / DSM 1576 / NBRC 3972 / NCIMB 8545 / WDCM 00012 / Crooks): sufS, Cysteine desulfurase (B1IQ76; by sequence model); iscS, Cysteine desulfurase IscS (B1IWD1; by sequence model)
- Escherichia coli (strain K12 / DH10B): iscS, Cysteine desulfurase IscS (B1XB05; by sequence model); sufS, Cysteine desulfurase (B1XFY8; by sequence model)
- Escherichia coli (strain K12 / MC4100 / BW2952): iscS, Cysteine desulfurase IscS (C4ZXA5; by sequence model); sufS, Cysteine desulfurase (C4ZYE2; by sequence model)
- Escherichia coli (strain SE11): iscS, Cysteine desulfurase IscS (B6I5A2; by sequence model); sufS, Cysteine desulfurase (B6IBB9; by sequence model)
- Escherichia coli (strain SMS-3-5 / SECEC): sufS, Cysteine desulfurase (B1LE56; by sequence model); iscS, Cysteine desulfurase IscS (B1LNI6; by sequence model)
- Escherichia coli (strain UTI89 / UPEC): sufS, Cysteine desulfurase (Q1RBB6; by sequence model)
- Escherichia coli O127:H6 (strain E2348/69 / EPEC): iscS, Cysteine desulfurase IscS (B7UGX6; by sequence model); sufS, Cysteine desulfurase (B7US19; by sequence model)
- Escherichia coli O139:H28 (strain E24377A / ETEC): sufS, Cysteine desulfurase (A7ZME5; by sequence model); iscS, Cysteine desulfurase IscS (A7ZPX4; by sequence model)
- Escherichia coli O157:H7: iscS, Cysteine desulfurase IscS (P0A6B9; by sequence model); sufS, Cysteine desulfurase (Q7ADI4; by sequence model)
- Escherichia coli O157:H7 (strain EC4115 / EHEC): iscS, Cysteine desulfurase IscS (B5Z104; by sequence model); sufS, Cysteine desulfurase (B5Z4B3; by sequence model)
- Escherichia coli O17:K52:H18 (strain UMN026 / ExPEC): sufS, Cysteine desulfurase (B7N516; by sequence model); iscS, Cysteine desulfurase IscS (B7N6B7; by sequence model)
- Escherichia coli O1:K1 / APEC: sufS, Cysteine desulfurase (A1ABL8; by sequence model)
- Escherichia coli O45:K1 (strain S88 / ExPEC): sufS, Cysteine desulfurase (B7MA32; by sequence model); iscS, Cysteine desulfurase IscS (B7MIM0; by sequence model)
- Escherichia coli O6:H1 (strain CFT073 / ATCC 700928 / UPEC): iscS, Cysteine desulfurase IscS (P0A6B8; by sequence model); sufS, Cysteine desulfurase (Q8FH54; by sequence model)
- Escherichia coli O6:K15:H31 (strain 536 / UPEC): iscS, Cysteine desulfurase IscS (Q0TEV5; by sequence model); sufS, Cysteine desulfurase (Q0THE9; by sequence model)
- Escherichia coli O7:K1 (strain IAI39 / ExPEC): iscS, Cysteine desulfurase IscS (B7NRH9; by sequence model); sufS, Cysteine desulfurase (B7NTV6; by sequence model)
- Escherichia coli O8 (strain IAI1): sufS, Cysteine desulfurase (B7M0N5; by sequence model); iscS, Cysteine desulfurase IscS (B7M7N3; by sequence model)
- Escherichia coli O81 (strain ED1a): sufS, Cysteine desulfurase (B7MV59; by sequence model); iscS, Cysteine desulfurase IscS (B7MYG3; by sequence model)
- Escherichia coli O9:H4 (strain HS): sufS, Cysteine desulfurase (A8A0M6; by sequence model); iscS, Cysteine desulfurase IscS (A8A336; by sequence model)
- Escherichia fergusonii (strain ATCC 35469 / DSM 13698 / CCUG 18766 / IAM 14443 / JCM 21226 / LMG 7866 / NBRC 102419 / NCTC 12128 / CDC 0568-73): iscS, Cysteine desulfurase IscS (B7LKA9; by sequence model); sufS, Cysteine desulfurase (B7LQ96; by sequence model)
- Frankia sp. (strain EuIK1): nifS, Cysteine desulfurase (Q9Z5X5; by similarity)
- Glaesserella parasuis serovar 5 (strain SH0165) (Haemophilus parasuis): iscS, Cysteine desulfurase IscS (B8F356; by sequence model)
- Gluconacetobacter diazotrophicus (strain ATCC 49037 / DSM 5601 / CCUG 37298 / CIP 103539 / LMG 7603 / PAl5): nifS, Cysteine desulfurase (P57794; by similarity)
- Haemophilus ducreyi (strain 35000HP / ATCC 700724): iscS, Cysteine desulfurase IscS (Q7VMA9; by sequence model)
- Haemophilus influenzae (strain ATCC 51907 / DSM 11121 / KW20 / Rd): iscS, Cysteine desulfurase IscS (Q57337; by sequence model); csd, Probable cysteine desulfurase (Q57476)
- Haemophilus influenzae (strain PittEE): iscS, Cysteine desulfurase IscS (A5UAA8; by sequence model)
- Haemophilus influenzae (strain PittGG): iscS, Cysteine desulfurase IscS (A5UGI1; by sequence model)
- Halalkalibacterium halodurans (strain ATCC BAA-125 / DSM 18197 / FERM 7344 / JCM 9153 / C-125) (Bacillus halodurans): csd, Probable cysteine desulfurase (Q9K7A0); nifS, Putative cysteine desulfurase NifS (Q9KDJ6; by similarity)
- Halobacterium salinarum (strain ATCC 700922 / JCM 11081 / NRC-1) (Halobacterium halobium): csd, Probable cysteine desulfurase (Q9HMM6)
- Helicobacter pylori (strain ATCC 700392 / 26695) (Campylobacter pylori): iscS, Cysteine desulfurase IscS (O25008; by sequence model)
- Helicobacter pylori (strain J99 / ATCC 700824) (Campylobacter pylori J99): iscS, Cysteine desulfurase IscS (Q9ZML2; by sequence model)
- Helicobacter pylori (strain P12): iscS, Cysteine desulfurase IscS (B6JKF2; by sequence model)
- Helicobacter pylori (strain Shi470): iscS, Cysteine desulfurase IscS (B2US50; by sequence model)
- Histophilus somni (strain 129Pt) (Haemophilus somnus): iscS, Cysteine desulfurase IscS (Q0I1L2; by sequence model)
- Histophilus somni (strain 2336) (Haemophilus somnus): iscS, Cysteine desulfurase IscS (B0UVL5; by sequence model)
- Klebsiella pneumoniae: nifS, Cysteine desulfurase (P05344; by similarity)
- Klebsiella pneumoniae subsp. pneumoniae (strain ATCC 700721 / MGH 78578): sufS, Cysteine desulfurase (A6TAE4; by sequence model); iscS, Cysteine desulfurase IscS (A6TCF1; by sequence model)
- Klebsiella variicola (strain 342) (Klebsiella pneumoniae): iscS, Cysteine desulfurase IscS (B5XNJ7; by sequence model); sufS, Cysteine desulfurase (B5XQH2; by sequence model)
- Mannheimia succiniciproducens (strain KCTC 0769BP / MBEL55E): iscS, Cysteine desulfurase IscS (Q65RS7; by sequence model)
- Methanosarcina thermophila: iscS, Cysteine desulfurase IscS (P57795; by sequence model)
- Methanothermobacter thermautotrophicus (strain ATCC 29096 / DSM 1053 / JCM 10044 / NBRC 100330 / Delta H) (Methanobacterium thermoautotrophicum): csd, Probable cysteine desulfurase (O27442)
- Methylobacillus flagellatus (strain ATCC 51484 / DSM 6875 / VKM B-1610 / KT): iscS, Cysteine desulfurase IscS (Q1H361; by sequence model)
- Methylococcus capsulatus (strain ATCC 33009 / NCIMB 11132 / Bath): iscS, Cysteine desulfurase IscS (Q60C64; by sequence model)
- Mycobacterium bovis (strain ATCC BAA-935 / AF2122/97): csd, Probable cysteine desulfurase (P63517)
- Mycobacterium leprae (strain TN): cyd, Probable cysteine desulfurase 1 (O32975; by similarity); csd2, Probable cysteine desulfurase 2 (Q49690)
- Mycobacterium tuberculosis (strain CDC 1551 / Oshkosh): csd, Probable cysteine desulfurase (P9WQ68); iscS, Iscs-like cysteine desulfurase (P9WQ70; by similarity)
- Mycolicibacterium paratuberculosis (strain ATCC BAA-968 / K-10) (Mycobacterium paratuberculosis): cyd, Probable cysteine desulfurase (Q9KII6; by similarity)
- Mycoplasmoides genitalium (strain ATCC 33530 / DSM 19775 / NCTC 10195 / G37) (Mycoplasma genitalium): csd, Probable cysteine desulfurase (Q49420)
- Mycoplasmoides pneumoniae (strain ATCC 29342 / M129 / Subtype 1) (Mycoplasma pneumoniae): csd, Probable cysteine desulfurase (P75298)
- Neisseria gonorrhoeae (strain ATCC 700825 / FA 1090): iscS, Cysteine desulfurase IscS (Q5F8X4; by sequence model)
- Neisseria gonorrhoeae (strain NCCP11945): iscS, Cysteine desulfurase IscS (B4RMB8; by sequence model)
- Neisseria meningitidis serogroup A / serotype 4A (strain DSM 15465 / Z2491): iscS, Cysteine desulfurase IscS (Q9JTX0; by sequence model)
- Neisseria meningitidis serogroup B (strain ATCC BAA-335 / MC58): iscS, Cysteine desulfurase IscS (Q9JYY0; by sequence model)
- Neisseria meningitidis serogroup C (strain 053442): iscS, Cysteine desulfurase IscS (A9M029; by sequence model)
- Neisseria meningitidis serogroup C / serotype 2a (strain ATCC 700532 / DSM 15464 / FAM18): iscS, Cysteine desulfurase IscS (A1KUK1; by sequence model)
- Nostoc sp. (strain PCC 7120 / SAG 25.82 / UTEX 2576): nifS, Cysteine desulfurase (P12623; by similarity)
- Ogataea parapolymorpha (strain ATCC 26012 / BCRC 20466 / JCM 22074 / NRRL Y-7560 / DL-1) (Yeast) (Hansenula polymorpha): NFS1, Cysteine desulfurase (W1QJK0; by similarity)
- Pasteurella multocida (strain Pm70): iscS, Cysteine desulfurase IscS (P57803; by sequence model); csd, Probable cysteine desulfurase (P57989)
- Pectobacterium atrosepticum (strain SCRI 1043 / ATCC BAA-672) (Erwinia carotovora subsp. atroseptica): iscS, Cysteine desulfurase IscS (Q6D259; by sequence model); sufS, Cysteine desulfurase (Q6D625; by sequence model)
- Pectobacterium carotovorum subsp. carotovorum (strain PC1): iscS, Cysteine desulfurase IscS (C6DBJ1; by sequence model); sufS, Cysteine desulfurase (C6DKM6; by sequence model)
- Photobacterium profundum (strain SS9): iscS, Cysteine desulfurase IscS (Q6LU62; by sequence model)
- Photorhabdus laumondii subsp. laumondii (strain DSM 15139 / CIP 105565 / TT01) (Photorhabdus luminescens subsp. laumondii): iscS, Cysteine desulfurase IscS (Q7N224; by sequence model); sufS, Cysteine desulfurase (Q7N3U5; by sequence model)
- Plasmodium berghei (strain Anka): SufS, Putative cysteine desulfurase PbSufS (A0A509AF62; physiological direction left-to-right; by similarity)
- Pongo abelii (Sumatran orangutan) (Pongo pygmaeus abelii): NFS1, Cysteine desulfurase (Q5RDE7; by similarity)
- Proteus mirabilis (strain HI4320): iscS, Cysteine desulfurase IscS (B4EZU8; by sequence model)
- Pseudoalteromonas translucida (strain TAC 125): iscS, Cysteine desulfurase IscS (Q3IFI3; by sequence model)
- Pseudomonas aeruginosa (strain ATCC 15692 / DSM 22644 / CIP 104116 / JCM 14847 / LMG 12228 / 1C / PRS 101 / PAO1): iscS, Cysteine desulfurase IscS (Q9HXI8; by sequence model); csd, Probable cysteine desulfurase (Q9HXX3)
- Pseudomonas aeruginosa (strain LESB58): iscS, Cysteine desulfurase IscS (B7UWH7; by sequence model)
- Pseudomonas aeruginosa (strain UCBPP-PA14): iscS, Cysteine desulfurase IscS (Q02RW8; by sequence model)
- Pseudomonas entomophila (strain DSM 28517 / CCUG 61470 / CECT 7985 / L48): iscS, Cysteine desulfurase IscS (Q1IEJ2; by sequence model)
- Pseudomonas fluorescens (strain ATCC BAA-477 / NRRL B-23932 / Pf-5): iscS, Cysteine desulfurase IscS (Q4K6T8; by sequence model)
- Pseudomonas fluorescens (strain Pf0-1): iscS, Cysteine desulfurase IscS (Q3K7A5; by sequence model)
- Pseudomonas fluorescens (strain SBW25): iscS, Cysteine desulfurase IscS (C3K1M5; by sequence model)
- Pseudomonas paraeruginosa (strain DSM 24068 / PA7) (Pseudomonas aeruginosa (strain PA7)): iscS, Cysteine desulfurase IscS (A6V0U8; by sequence model)
- Pseudomonas putida (strain ATCC 47054 / DSM 6125 / CFBP 8728 / NCIMB 11950 / KT2440): iscS, Cysteine desulfurase IscS (Q88PK8; by sequence model); csdA, Probable cysteine desulfurase (Q9Z408)
- Pseudomonas putida (strain ATCC 700007 / DSM 6899 / JCM 31910 / BCRC 17059 / LMG 24140 / F1): iscS, Cysteine desulfurase IscS (A5VYS4; by sequence model)
- Pseudomonas putida (strain GB-1): iscS, Cysteine desulfurase IscS (B0KPH6; by sequence model)
- Pseudomonas putida (strain W619): iscS, Cysteine desulfurase IscS (B1JDR3; by sequence model)
- Pseudomonas savastanoi pv. phaseolicola (strain 1448A / Race 6) (Pseudomonas syringae pv. phaseolicola (strain 1448A / Race 6)): iscS, Cysteine desulfurase IscS (Q48M05; by sequence model)
- Pseudomonas syringae pv. syringae (strain B728a): iscS, Cysteine desulfurase IscS (Q4ZX34; by sequence model)
- Pseudomonas syringae pv. tomato (strain ATCC BAA-871 / DC3000): iscS, Cysteine desulfurase IscS (Q887A1; by sequence model)
- Psychromonas ingrahamii (strain DSM 17664 / CCUG 51855 / 37): iscS, Cysteine desulfurase IscS (A1SUI4; by sequence model)
- Pyrococcus abyssi (strain GE5 / Orsay): csd, Probable cysteine desulfurase (Q9V242)
- Rattus norvegicus (Rat): Nfs1, Cysteine desulfurase (Q99P39; by similarity)
- Rhodobacter capsulatus (Rhodopseudomonas capsulata): nifS, Cysteine desulfurase (Q07177; by similarity)
- Rickettsia africae (strain ESF-5): iscS, Cysteine desulfurase IscS (C3PNQ8; by sequence model)
- Rickettsia akari (strain Hartford): iscS, Cysteine desulfurase IscS (A8GNU0; by sequence model)
- Rickettsia bellii (strain OSU 85-389): iscS, Cysteine desulfurase IscS (A8GWB2; by sequence model)
- Rickettsia bellii (strain RML369-C): iscS, Cysteine desulfurase IscS (Q1RHY6; by sequence model)
- Rickettsia canadensis (strain McKiel): iscS, Cysteine desulfurase IscS (A8EYH9; by sequence model)
- Rickettsia conorii (strain ATCC VR-613 / Malish 7): iscS, Cysteine desulfurase IscS (Q92HP1; by sequence model)
- Rickettsia felis (strain ATCC VR-1525 / URRWXCal2) (Rickettsia azadi): iscS, Cysteine desulfurase IscS (Q4UL77; by sequence model)
- Rickettsia massiliae (strain Mtu5): iscS, Cysteine desulfurase IscS (A8F204; by sequence model)
- Rickettsia peacockii (strain Rustic): iscS, Cysteine desulfurase IscS (C4K1Z7; by sequence model)
- Rickettsia prowazekii (strain Madrid E): iscS, Cysteine desulfurase IscS (Q9ZD60; by sequence model)
- Rickettsia rickettsii (strain Iowa): iscS, Cysteine desulfurase IscS (B0BXX6; by sequence model)
- Rickettsia rickettsii (strain Sheila Smith): iscS, Cysteine desulfurase IscS (A8GSG4; by sequence model)
- Rickettsia typhi (strain ATCC VR-144 / Wilmington): iscS, Cysteine desulfurase IscS (Q68WP6; by sequence model)
- Ruminococcus flavefaciens: iscS, Cysteine desulfurase IscS (O54055; by sequence model)
- Ruthia magnifica subsp. Calyptogena magnifica: iscS, Cysteine desulfurase IscS (A1AWM1; by sequence model)
- Salmonella agona (strain SL483): iscS, Cysteine desulfurase IscS (B5F1C0; by sequence model); sufS, Cysteine desulfurase (B5F7C4; by sequence model)
- Salmonella arizonae (strain ATCC BAA-731 / CDC346-86 / RSK2980): sufS, Cysteine desulfurase (A9MEP3; by sequence model); iscS, Cysteine desulfurase IscS (A9MHJ4; by sequence model)
- Salmonella choleraesuis (strain SC-B67): iscS, Cysteine desulfurase IscS (Q57LG9; by sequence model); sufS, Cysteine desulfurase (Q57PR2; by sequence model)
- Salmonella dublin (strain CT_02021853): sufS, Cysteine desulfurase (B5FIM3; by sequence model); iscS, Cysteine desulfurase IscS (B5FR85; by sequence model)
- Salmonella enteritidis PT4 (strain P125109): sufS, Cysteine desulfurase (B5QVS9; by sequence model); iscS, Cysteine desulfurase IscS (B5R5A2; by sequence model)
- Salmonella gallinarum (strain 287/91 / NCTC 13346): sufS, Cysteine desulfurase (B5RAT4; by sequence model); iscS, Cysteine desulfurase IscS (B5RD12; by sequence model)
- Salmonella heidelberg (strain SL476): iscS, Cysteine desulfurase IscS (B4TDB6; by sequence model); sufS, Cysteine desulfurase (B4TGK9; by sequence model)
- Salmonella newport (strain SL254): iscS, Cysteine desulfurase IscS (B4T0S2; by sequence model); sufS, Cysteine desulfurase (B4T4R6; by sequence model)
- Salmonella paratyphi A (strain AKU_12601): iscS, Cysteine desulfurase IscS (B5BAW6; by sequence model)
- Salmonella paratyphi A (strain ATCC 9150 / SARB42): iscS, Cysteine desulfurase IscS (Q5PNG1; by sequence model)
- Salmonella paratyphi B (strain ATCC BAA-1250 / SPB7): sufS, Cysteine desulfurase (A9N142; by sequence model); iscS, Cysteine desulfurase IscS (A9N1X5; by sequence model)
- Salmonella paratyphi C (strain RKS4594): iscS, Cysteine desulfurase IscS (C0PYK7; by sequence model)
- Salmonella schwarzengrund (strain CVM19633): iscS, Cysteine desulfurase IscS (B4TRX5; by sequence model); sufS, Cysteine desulfurase (B4TUT5; by sequence model)
- Salmonella typhi: sufS, Cysteine desulfurase (Q8XF77; by sequence model); iscS, Cysteine desulfurase IscS (Q8Z4N0; by sequence model)
- Salmonella typhimurium (strain LT2 / SGSC1412 / ATCC 700720): sufS, Cysteine desulfurase (Q7CQN5; by sequence model); iscS, Cysteine desulfurase IscS (Q8ZN40; by sequence model)
- Schizosaccharomyces pombe (strain 972 / ATCC 24843) (Fission yeast): nfs1, Cysteine desulfurase (O74351; by similarity)
- Serratia proteamaculans (strain 568): sufS, Cysteine desulfurase (A8GDU4; by sequence model); iscS, Cysteine desulfurase IscS (A8GHY3; by sequence model)
- Shewanella amazonensis (strain ATCC BAA-1098 / SB2B): iscS, Cysteine desulfurase IscS (A1S544; by sequence model)
- Shewanella baltica (strain OS155 / ATCC BAA-1091): iscS, Cysteine desulfurase IscS (A3D577; by sequence model)
- Shewanella baltica (strain OS185): iscS, Cysteine desulfurase IscS (A6WNY5; by sequence model)
- Shewanella baltica (strain OS195): iscS, Cysteine desulfurase IscS (A9L3R0; by sequence model)
- Shewanella baltica (strain OS223): iscS, Cysteine desulfurase IscS (B8E9D2; by sequence model)
- Shewanella denitrificans (strain OS217 / ATCC BAA-1090 / DSM 15013): iscS, Cysteine desulfurase IscS (Q12P83; by sequence model)
- Shewanella frigidimarina (strain NCIMB 400): iscS, Cysteine desulfurase IscS (Q080P6; by sequence model)
- Shewanella halifaxensis (strain HAW-EB4): iscS, Cysteine desulfurase IscS (B0TNY1; by sequence model)
- Shewanella loihica (strain ATCC BAA-1088 / PV-4): iscS, Cysteine desulfurase IscS (A3QFD5; by sequence model)
- Shewanella oneidensis (strain ATCC 700550 / JCM 31522 / CIP 106686 / LMG 19005 / NCIMB 14063 / MR-1): iscS, Cysteine desulfurase IscS (Q8EEU9; by sequence model)
- Shewanella pealeana (strain ATCC 700345 / ANG-SQ1): iscS, Cysteine desulfurase IscS (A8H2M6; by sequence model)
- Shewanella piezotolerans (strain WP3 / JCM 13877): iscS, Cysteine desulfurase IscS (B8CMW5; by sequence model)
- Shewanella putrefaciens (strain CN-32 / ATCC BAA-453): iscS, Cysteine desulfurase IscS (A4Y7D7; by sequence model)
- Shewanella sediminis (strain HAW-EB3): iscS, Cysteine desulfurase IscS (A8FXA5; by sequence model)
- Shewanella sp. (strain ANA-3): iscS, Cysteine desulfurase IscS (A0KXJ0; by sequence model)
- Shewanella sp. (strain MR-4): iscS, Cysteine desulfurase IscS (Q0HJF4; by sequence model)
- Shewanella sp. (strain MR-7): iscS, Cysteine desulfurase IscS (Q0HVP4; by sequence model)
- Shewanella sp. (strain W3-18-1): iscS, Cysteine desulfurase IscS (A1RJ52; by sequence model)
- Shewanella woodyi (strain ATCC 51908 / MS32): iscS, Cysteine desulfurase IscS (B1KNI3; by sequence model)
- Shigella boydii serotype 18 (strain CDC 3083-94 / BS512): iscS, Cysteine desulfurase IscS (B2TXV5; by sequence model); sufS, Cysteine desulfurase (B2U2I4; by sequence model)
- Shigella boydii serotype 4 (strain Sb227): sufS, Cysteine desulfurase (Q321D9; by sequence model)
- Shigella flexneri: iscS, Cysteine desulfurase IscS (P0A6C0; by sequence model); sufS, Cysteine desulfurase (Q7UAH4)
- Shigella flexneri serotype 5b (strain 8401): iscS, Cysteine desulfurase IscS (Q0T1Y9; by sequence model)
- Shigella sonnei (strain Ss046): sufS, Cysteine desulfurase (Q3Z233; by sequence model)
- Sinorhizobium fredii (strain NBRC 101917 / NGR234): nifS, Cysteine desulfurase (P55690; by similarity)
- Staphylococcus aureus (strain COL): csd, Probable cysteine desulfurase (Q5HHH0)
- Staphylococcus aureus (strain MRSA252): csd, Probable cysteine desulfurase (Q6GIH2)
- Staphylococcus aureus (strain MSSA476): csd, Probable cysteine desulfurase (Q6GB11)
- Staphylococcus aureus (strain MW2): csd, Probable cysteine desulfurase (Q8NXH0)
- Staphylococcus aureus (strain Mu50 / ATCC 700699): csd, Probable cysteine desulfurase (P63518)
- Staphylococcus aureus (strain N315): csd, Probable cysteine desulfurase (P99177)
- Staphylococcus epidermidis (strain ATCC 12228 / FDA PCI 1200): csd, Probable cysteine desulfurase (Q8CTA4)
- Staphylococcus epidermidis (strain ATCC 35984 / DSM 28319 / BCRC 17069 / CCUG 31568 / BM 3577 / RP62A): csd, Probable cysteine desulfurase (Q5HQQ0)
- Streptomyces coelicolor (strain ATCC BAA-471 / A3(2) / M145): csd, Probable cysteine desulfurase (Q9XAD5)
- Stutzerimonas stutzeri (strain A1501) (Pseudomonas stutzeri): iscS, Cysteine desulfurase IscS (A4VNY2; by sequence model)
- Synechocystis sp. (strain ATCC 27184 / PCC 6803 / Kazusa): csd, Probable cysteine desulfurase (Q55793)
- Thermotoga maritima (strain ATCC 43589 / DSM 3109 / JCM 10099 / NBRC 100826 / MSB8): csd, Probable cysteine desulfurase (Q9X191)
- Tolumonas auensis (strain DSM 9187 / NBRC 110442 / TA 4): iscS, Cysteine desulfurase IscS (C4L7K2; by sequence model)
- Trachipleistophora hominis (Microsporidian parasite): NFS1, Cysteine desulfurase (B0YLW6; by similarity)
- Treponema pallidum (strain DSM 117211 / Nichols): csd, Probable cysteine desulfurase (O83623)
- Trichophyton mentagrophytes (strain ATCC MYA-4681 / CBS 112371) (Arthroderma benhamiae): ARB_05732-2, Cysteine desulfurase (P0DN31; by similarity)
- Trichormus azollae (Anabaena azollae): nifS, Cysteine desulfurase (Q43884; by similarity)
- Trichormus variabilis (strain ATCC 29413 / PCC 7937) (Anabaena variabilis): nifS2, Cysteine desulfurase 2 (Q44482; by similarity); nifS1, Cysteine desulfurase 1 (Q44507; by similarity)
- Ureaplasma parvum serovar 3 (strain ATCC 700970): csd, Probable cysteine desulfurase (Q9PQ36)
- Vesicomyosocius okutanii subsp. Calyptogena okutanii (strain HA): iscS, Cysteine desulfurase IscS (A5CWM6; by sequence model)
- Vibrio atlanticus (strain LGP32) (Vibrio splendidus (strain Mel32)): iscS, Cysteine desulfurase IscS (B7VJS6; by sequence model)
- Vibrio campbellii (strain ATCC BAA-1116): iscS, Cysteine desulfurase IscS (A7MU48; by sequence model)
- Vibrio cholerae serotype O1 (strain ATCC 39315 / El Tor Inaba N16961): csd, Probable cysteine desulfurase (Q9KPQ7); iscS, Cysteine desulfurase IscS (Q9KTY2; by sequence model)
- Vibrio cholerae serotype O1 (strain ATCC 39541 / Classical Ogawa 395 / O395): iscS, Cysteine desulfurase IscS (A5F3G4; by sequence model)
- Vibrio cholerae serotype O1 (strain M66-2): iscS, Cysteine desulfurase IscS (C3LT01; by sequence model)
- Vibrio parahaemolyticus serotype O3:K6 (strain RIMD 2210633): iscS, Cysteine desulfurase IscS (Q87S28; by sequence model)
- Vibrio vulnificus (strain CMCP6): iscS, Cysteine desulfurase IscS (Q8DEY7; by sequence model)
- Vibrio vulnificus (strain YJ016): iscS, Cysteine desulfurase IscS (Q7MNG2; by sequence model)
- Wigglesworthia glossinidia brevipalpis: sufS, Cysteine desulfurase (Q8D2J7; by sequence model)
- Xylella fastidiosa (strain 9a5c): csd, Probable cysteine desulfurase (Q9PDA6)
- Xylella fastidiosa (strain Temecula1 / ATCC 700964): csd, Probable cysteine desulfurase (Q87DJ2)
- Yersinia pestis: sufS, Cysteine desulfurase (Q8D0M6; by sequence model)
- Yersinia pestis (strain Pestoides F): sufS, Cysteine desulfurase (A4TIP2; by sequence model)
- Yersinia pestis bv. Antiqua (strain Angola): sufS, Cysteine desulfurase (A9QZC9; by sequence model)
- Yersinia pestis bv. Antiqua (strain Antiqua): sufS, Cysteine desulfurase (Q1C761; by sequence model)
- Yersinia pestis bv. Antiqua (strain Nepal516): sufS, Cysteine desulfurase (Q1CIJ6; by sequence model)
- Yersinia pseudotuberculosis serotype I (strain IP32953): sufS, Cysteine desulfurase (Q66A22; by sequence model)
- Yersinia pseudotuberculosis serotype IB (strain PB1/+): sufS, Cysteine desulfurase (B2K5J4; by sequence model)
- Yersinia pseudotuberculosis serotype O:1b (strain IP 31758): sufS, Cysteine desulfurase (A7FHJ2; by sequence model)
- Yersinia pseudotuberculosis serotype O:3 (strain YPIII): sufS, Cysteine desulfurase (B1JJ48; by sequence model)

Literature: PMID:8464885, PMID:12382038, PMID:12714048
